Chemoprotective and chemosensitizing effects of apigenin on cancer therapy
Chemoprotective and chemosensitizing effects of apigenin on cancer therapy. Zahra Nozhat, et al. Cancer Cell Int. 2021;21:574. PMC8555304, F2

Chemoprotective effects of apigenin. Part. 1, a mouse was administrated with cisplatin. In order to investigate the molecular mechanisms of renal injury by cisplatin, followed by treatment, kidney cells were extracted and molecular analysis were performed. Cisplatin causes nephrotoxicity by oxidative stress, inflammation, apoptosis, and necrosis. Cisplatin enters into the renal cells by OCT-2 and over-activates CYP2E1 as an active producer of ROS in mitochondria and triggers ROS production which in turn leads to oxidative stress, lipid peroxidation, different cytokines (IL-6 and IL-1β) production, MAPK pathway activation and cell death. CYP2E1 plays a pivotal role in the promotion of oxidative stress in the kidney and increases cisplatin-induced nephrotoxicity. The produced ROSs by CYP2E1 can activate NF-κB and MAPK. NF-κB is a pro-inflammatory transcription factor and regulates the expression of different inflammatory factors. NF-κB is separated in the cell cytosol by binding to an inhibitory protein, IκB. Whenever, NF-κB is stimulated by stimuli such as viral, bacterial or other pathogens, a proteasome ubiquitinates and degrades IκB and releases NF-κB to translocate to the nucleus. In the nucleus it triggers the expression of target genes, like TNF-α, IL-1β and TGFβ which play important roles in cisplatin-induced kidney injury. Part 2, a pre-treated mouse by apigenin, was treated with cisplatin. The molecular analysis of the renal cells demonstrates that pre-treatment by apigenin significantly reduced cisplatin-induced renal injury by anti-oxidant and anti-inflammatory effects. Apigenin significantly suppressed the cisplatin-induced increase in the CYP2E1 levels in the mouse. Subsequently, it inhibited the renal oxidative stress, lipid peroxidation, generation of pro-inflammatory cytokines like TNF-α, IL-1β and TGFβ from the kidney tissue of cisplatin-treated mouse. Apigenin protected kidney cells against DNA damage (apoptosis) after cisplatin administration. It also significantly decreased the activities of NF-κB p65 and p38MAPK that were increased by cisplatin. (Inhibition Activation)
